Regulated entity: GRID2
Type: protein
Organism: Homo sapiens
Identifier: O43424
Protein name: Glutamate receptor ionotropic, delta-2

Curated causal relations that act on it:
- GRID2IP (Delphilin) up-regulates the quantity of GRID2 by binding.
  Evidence (PMID 11826110; Homo sapiens): We identified a novel GluRdelta2-interacting protein, named Delphilin, that contains a single PDZ domain and formin homology (FH) domains FH1 and FH2 plus coiled-coil structure. Delphilin is selectively localized at the postsynaptic junction site of the parallel fiber-Purkinje cell synapse and colocalized with GluRdelta2. Thus, Delphilin is a postsynaptic scaffolding protein at the parallel fiber-Purkinje cell synapse, where it may serve to link GluRdelta2 with actin cytoskeleton and various signaling molecules.
- glutamic acid (small molecule) up-regulates the activity of GRID2 by chemical activation.
  Evidence (PMID 27586965; Homo sapiens): Glutamate is the major excitatory neurotransmitter in the mammalian central nervous system (CNS) and exerts its biological activity through a variety of receptors. Glutamate receptors (GluRs) are divided into two major classes on the basis of the mechanism by which they relay their signal: the ionotropic glutamate receptors (iGluRs), which are ligand-gated cation channels, and the metabotropic glutamate receptors (mGluRs) that are G protein-coupled receptors